Reaction catalysed:
- N(5)-[(S)-citryl]-D-ornithine + citrate + ATP = staphyloferrin A + AMP + diphosphate + H(+)
Rhea reactions: N(5)-[(S)-citryl]-D-ornithine + citrate + ATP = staphyloferrin A + AMP + diphosphate + H(+) (RHEA:59140)
Pathways recorded on its proteins:
- Siderophore biosynthesis (1)

Swiss-Prot proteins (1 in 1 organisms):
- Staphylococcus aureus (strain NCTC 8325 / PS 47): sfnaB (Q2FW72)

This is EC 6.3.2.57, staphyloferrin A synthase.
Class: Ligases (EC 6.-.-.-) > Forming carbon-nitrogen bonds (EC 6.3.-.-) > Acid--amino-acid ligases (peptide synthases) (EC 6.3.2.-)
Comments:
- Requires Mg(2+).
- The enzyme, characterized from the bacterium Staphylococcus aureus, catalyzes the last step in the biosynthesis of the siderophore staphyloferrin A.
- It belongs to a class of siderophore synthases known as type A nonribosomal peptide synthase-independent synthases (NIS).
- Type A NIS enzymes are responsible for the formation of amide or ester bonds between polyamines or amino alcohols and a prochiral carboxyl group of citrate.
- The enzyme forms a citrate adenylate intermediate prior to ligation.
